# RASD family, member 2
KEGG ortholog K07844
Symbol: RASD2

[Functional classification]
- KEGG Orthology (KO) > Brite Hierarchies > Protein families: signaling and cellular processes > GTP-binding proteins
- GTP-binding proteins > Small (monomeric) G-proteins > Ras Family > RasD

[Genes in model organisms]
- Homo sapiens (human): RASD2
- Mus musculus (house mouse): Rasd2
- Rattus norvegicus (rat): Rasd2

[References]
- St Croix B et al. Genes expressed in human tumor endothelium. Science 289:1197-202 (2000) PMID:10947988
